Organism: Homo sapiens
Source: UniProt tissue, tissue

Members (6):
1. CAPN5, COL4A4, DAND5, PANK4, RIMS2, TRPM1

Category: Outer plexiform layer